Escherichia coli K-12 MG1655: enzymatic reactions outside pathways, EC 6.5

Source: EcoCyc

Reactions:
- a 5' half-tRNA molecule with a 2',3' cyclic phosphate on its 3' end + a 3' half-tRNA molecule with a hydroxyl on its 5' end <=> a ligated tRNA with a 2'-5' linkage (EC 6.5.1; RXN0-5062)
   enzyme: 2'-5' RNA ligase, encoded by thpR (b0147); evidence: experimental, PMID 8940112, 6347395. Note: The reaction is reversible, favoring cleavage of the 2'-5' bond [PMID 8940112].
- a 3'-hydroxy terminated DNA + a 5'-phospho terminated DNA + NAD+ => DNAn + AMP + β-nicotinamide D-ribonucleotide + H+ (EC 6.5.1.6, 6.5.1.2; DNA-LIGASE-NAD+-RXN)
   enzyme: DNA ligase, encoded by ligA (b2411); cofactors: Mg2+; Km NAD+ 3 µM; evidence: experimental, PMID 5341238, 5341057, 4295585. Note: The rate of the reverse reaction is low and requires large amounts of enzyme [PMID 4568616].  The enzyme preparation from [PMID 10497258] was from E. coli DH5α. The enzyme from [PMID 21147340] was a commercial preparation.
   enzyme: DNA ligase, encoded by ligB (b3647); cofactors: Mg2+; evidence: experimental, PMID 11812821
- an [RNA]-3'-ribonucleoside-2',3'-cyclophosphate + a 5'-hydroxyl terminated RNA + GTP + H2O => a double-stranded RNA + GMP + diphosphate + H+ (EC 6.5.1.8; RXN0-6566)
   enzyme: RNA ligase, encoded by rtcB (b3421); cofactors: Mn2+; Km GTP 16 µM; evidence: experimental, PMID 21224389, 22045815, 22320833, 22474365, 22730297
- an [RNA]-3'-ribonucleoside-3'-phosphate + a 5'-hydroxyl terminated RNA + GTP => a double-stranded RNA + GMP + diphosphate (EC 6.5.1.8; RXN-17905)
   enzyme: 3'-PO4/5'-OH RNA ligase, encoded by rtcB (b3421); cofactors: Mn2+; evidence: experimental, PMID 21224389, 22045815, 22320833, 22474365, 22730297
- an [RNA]-3'-ribonucleoside-3'-phosphate + ATP => an [RNA]-3'-ribonucleoside-2',3'-cyclophosphate + diphosphate + AMP (EC 6.5.1.4; RNA-3-PHOSPHATE-CYCLASE-RXN)
   enzyme: RNA 3'-terminal phosphate cyclase, encoded by rtcA (b4475); cofactors: Mn2+; Km ATP 20 µM; evidence: experimental, PMID 9738023, 20399182
